Pathway figure: Metabolic products of gut microbiota, SCFAs, promote tumour proliferation via the vagus nerve
Paper: Relationship Between Gut Microbiota and Cancer Neuro‐Immunity. Danyang Wang, et al. Microb Biotechnol. 2026 Mar;19(3). PMC13097368, F2
Automatic matches of the figure's words to Homo sapiens gene names (unchecked): FFAR3, FFAR2, MTOR, FZD1, CTNNB1

Caption: The metabolic products of gut microbiota, SCFAs, promote tumour proliferation via the vagus nerve. Compared to the absence of gut microbiota influence, SCFAs secreted by the microbiota activate the FFAR2/3 receptors on intestinal endocrine cells, promote 5‐HT release, stimulate the vagus nerve through 5‐HT3R, regulate Treg and NK cells, and simultaneously enhance ACh release. ACh further activates nicotinic cholinergic receptors (nAChR) and muscarinic cholinergic receptors (mAChRs) on tumour cells, with mAChRs activating the PI3K‐AKT and Wnt signalling pathways, while nAChR regulates Treg cells and promotes macrophage polarisation to the M2 phenotype, thereby enhancing tumour proliferation. Created with BioGDP.com (Jiang, Li, et al. 2025)
